(GalN)1 (L4-en-thrHexA)1 (S)2
KEGG glycan G10039

Properties:
Mass: 513.4
Composition: (GalN)1 (L4-en-thrHexA)1 (S)2

Cross-references:
CCSD
:
41852
